Capsule polysaccharide biosynthesis in Mycobacterium marinum (strain ATCC BAA-535 / M)

Class: Capsule biogenesis

Member: Glucose-1-phosphate adenylyltransferase, gene glgC (MMAR_4225), UniProt B2HS55, EC 2.7.7.27
  alpha-D-glucose 1-phosphate + ATP + H(+) = ADP-alpha-D-glucose + diphosphate [RHEA:12120]
  Function: Involved in the biosynthesis of ADP-glucose, a building block, required in the biosynthesis of maltose-1-phosphate (M1P) and in the elongation reactions to produce linear alpha-1,4-glucans. Catalyzes the reaction between ATP and alpha-D-glucose 1-phosphate (G1P) to produce pyrophosphate and ADP-Glc.
  Evidence for the pathway: curator inference
